TPK1 (Homo sapiens): relations recorded in Comparative Toxicogenomics Database
Pathway Commons computed the links between genes from records about chemicals. Many just mean that two genes share a chemical or a treatment in the cited papers.

TPK1 has its expression controlled by NOG [PMID 27188386].
TPK1 has its state changed by AQP7 [PMID 11972053, 32406909]; AQP9 [PMID 11972053, 19341753, 32406909]; AS3MT [PMID 28537708, 32406909]; CTSL [PMID 23968587, 32406909]; GSTO1 [PMID 16930657, 32406909]; PNP [PMID 12928150, 19248796, 32406909]; SLCO1B1 [PMID 16479312, 32406909].
TPK1 is affected by 17beta-estradiol [PMID 19619570, 23019147]; 2,3,7,8-tetrachlorodibenzodioxine [PMID 19619570, 33387578]; 4,4'-sulfonyldiphenol [PMID 31601247]; Arsenic [PMID 25304211]; CGP 52608 [PMID 28238834]; N(alpha)-methyl-L-tryptophan [PMID 31054353]; N-Nitrosopyrrolidine [PMID 32234424]; O-methyleugenol [PMID 32234424]; aflatoxin B1 [PMID 19770486, 20106945, 22100608, 30157460, 32234424]; aristolochic acid A [PMID 33212167]; arsenite(3-) [PMID 32406909]; benzo[a]pyrene [PMID 19770486, 20064835, 20106945, 20713471, 21715664, 21871943 and 1 more]; benzo[e]pyrene [PMID 30157460]; bisphenol A [PMID 28505145, 31601247]; cisplatin [PMID 27392435, 27594783]; cytarabine [PMID 21198554]; dorsomorphin [PMID 27188386]; doxorubicin [PMID 29803840]; formaldehyde [PMID 23649840]; fulvestrant [PMID 31601247]; genistein [PMID 23019147]; methapyrilene [PMID 30157460]; methyl methanesulfonate [PMID 23649840]; methylmercury chloride [PMID 28001369]; nickel atom [PMID 24768652, 25583101].
TPK1 is affected by perfluorooctanoic acid [PMID 23978341]; permethrin [PMID 37047231]; phenylmercury acetate [PMID 26272509, 27188386]; potassium chromate [PMID 22714537]; temozolomide [PMID 31758290]; valproic acid [PMID 28001369].
TPK1 is in a complex with G3BP1; RORA.